Pathway figure: Potentials and Pitfalls of a Human Cervical Organoid Model Including Langerhans Cells
Paper: The Potentials and Pitfalls of a Human Cervical Organoid Model Including Langerhans Cells. Robert Jackson, et al. Viruses. 2020 Dec;12(12):1375. PMC7761032, F2
Automatic matches of the figure's words to Homo sapiens gene names (unchecked): TRAF2, JAK1, STAT3, JAK3, JAK2, TYK2, STAT4

Caption: Langerhans cell signaling enhances the survival and proliferation of keratinocytes. Langerhans cells (LCs) that patrol the epithelium secrete two cytokines—IL-15 and IL-12—which are vital to the survival and proliferation of keratinocytes []. The IL-15 pathway (shown in blue) is initiated upon the binding of IL-15 to its respective receptor on the keratinocyte. The activated receptor induces the dimerization of STAT proteins, which in turn, activate the proteins Ras and Raf, known for their prominent roles in proliferation [,]. NF-kB can also be stimulated within this pathway, ultimately leading to the production of proinflammatory cytokines []. The IL-12 pathway (shown in red), activated upon the binding of IL-12 to the IL-12 receptor, triggers a phosphorylation cascade resulting in the phosphorylation of the Akt protein, a protein responsible for moderating cell survival []. A downstream effect of the IL-12 pathway is the production of IFN-γ, caused by the dimerization and phosphorylation of STAT proteins.
